A compound

## Properties
  Formula: C12H14Cl3O4P
  Exact mass: 357.9695
  Mol weight: 359.56

## Classification
  Pesticides > Pesticides > Insecticides > Organophosphorus insecticides

Name of this compound: Chlorfenvinphos
KEGG compound C18654

## Comment
  Same as: D07722

## Cross-references
  CAS: 470-90-6
  PubChem: 124489328
